Curated chemical-gene interactions, Comparative Toxicogenomics Database (part 3 of 3)
Organism: Rattus norvegicus

- [Diethylnitrosamine co-treated with the compound] results in increased expression of PDLIM3 mRNA (PMID 18164116)
- [Diethylnitrosamine co-treated with the compound] results in increased expression of PER2 mRNA (PMID 18164116)
- [Diethylnitrosamine co-treated with the compound] results in decreased expression of PEX11A mRNA (PMID 18164116)
- [Diethylnitrosamine co-treated with the compound] results in increased expression of PF4 mRNA (PMID 18164116)
- [Diethylnitrosamine co-treated with the compound] results in increased expression of PFKL mRNA (PMID 18164116)
- [Diethylnitrosamine co-treated with the compound] results in decreased expression of PGPEP1 mRNA (PMID 18164116)
- [Diethylnitrosamine co-treated with the compound] results in decreased expression of PHLDA3 mRNA (PMID 18164116)
- [Diethylnitrosamine co-treated with the compound] results in increased expression of PIP4K2C mRNA (PMID 18164116)
- [Diethylnitrosamine co-treated with the compound] results in increased expression of PITX1 mRNA (PMID 18164116)
- [Diethylnitrosamine co-treated with the compound] results in increased expression of PLA1A mRNA (PMID 18164116)
- [Diethylnitrosamine co-treated with the compound] results in increased expression of PLA2G7 mRNA (PMID 18164116)
- [Diethylnitrosamine co-treated with the compound] results in increased expression of PLCD1 mRNA (PMID 18164116)
- [Diethylnitrosamine co-treated with the compound] results in decreased expression of PLD2 mRNA (PMID 18164116)
- [Diethylnitrosamine co-treated with the compound] results in increased expression of PLEKHA4 mRNA (PMID 18164116)
- [Diethylnitrosamine co-treated with the compound] results in decreased expression of PLIN2 mRNA (PMID 18164116)
- [Diethylnitrosamine co-treated with the compound] results in increased expression of PLK mRNA (PMID 18164116)
- [Diethylnitrosamine co-treated with the compound] results in increased expression of PLOD2 mRNA (PMID 18164116)
- [Diethylnitrosamine co-treated with the compound] results in increased expression of PLSCR1 mRNA (PMID 18164116)
- [Diethylnitrosamine co-treated with the compound] results in increased expression of PMP22 mRNA (PMID 18164116)
- [Diethylnitrosamine co-treated with the compound] results in increased expression of PNOC mRNA (PMID 18164116)
- [Diethylnitrosamine co-treated with the compound] results in decreased expression of PNRC1 mRNA (PMID 18164116)
- [Diethylnitrosamine co-treated with the compound] results in decreased expression of POLB mRNA (PMID 18164116)
- [Diethylnitrosamine co-treated with the compound] results in decreased expression of POR mRNA (PMID 21295105)
- [Diethylnitrosamine co-treated with the compound] results in increased expression of POR mRNA (PMID 18164116)
- [Phenobarbital co-treated with the compound] results in increased expression of POR protein (PMID 30842367)
- [Diethylnitrosamine co-treated with the compound] results in increased expression of POU3F1 mRNA (PMID 18164116)
- [Diethylnitrosamine co-treated with the compound] results in increased expression of PPARA mRNA (PMID 18164116)
- [Diethylnitrosamine co-treated with the compound] results in increased expression of PPARD mRNA (PMID 18164116)
- [Diethylnitrosamine co-treated with the compound] results in decreased expression of PPIL2 mRNA (PMID 18164116)
- [Diethylnitrosamine co-treated with the compound] results in decreased expression of PPP4R1 mRNA (PMID 18164116)
- alpha-naphthoflavone promotes the reaction [the compound results in decreased expression of PRL mRNA] (PMID 22975028)
- [Diethylnitrosamine co-treated with the compound] results in decreased expression of PRLR mRNA (PMID 18164116)
- [Diethylnitrosamine co-treated with the compound] results in increased expression of PROM1 mRNA (PMID 18164116)
- [Diethylnitrosamine co-treated with the compound] results in increased expression of PRSS8 mRNA (PMID 18164116)
- [Diethylnitrosamine co-treated with the compound] results in increased expression of PSAT1 mRNA (PMID 18164116)
- [Diethylnitrosamine co-treated with the compound] results in increased expression of PTGDS mRNA (PMID 18164116)
- [Diethylnitrosamine co-treated with the compound] results in decreased expression of PTGFR mRNA (PMID 18164116)
- [Diethylnitrosamine co-treated with the compound] results in increased expression of PTGS2 mRNA (PMID 18164116, 20045035)
- [Diethylnitrosamine co-treated with the compound] results in increased expression of PTGS2 protein (PMID 20045035)
- isoquercitrin inhibits the reaction [[Diethylnitrosamine co-treated with the compound] results in increased expression of PTGS2 mRNA] (PMID 20045035)
- isoquercitrin inhibits the reaction [[Diethylnitrosamine co-treated with the compound] results in increased expression of PTGS2 protein] (PMID 20045035)
- [Omeprazole co-treated with the compound] results in increased expression of PTGS2 mRNA (PMID 23038005)
- [Omeprazole co-treated with the compound] results in increased expression of PTGS2 protein (PMID 23038005)
- [Diethylnitrosamine co-treated with the compound] results in increased expression of PTN mRNA (PMID 18164116)
- [Diethylnitrosamine co-treated with the compound] results in increased expression of PTPN3 mRNA (PMID 18164116)
- [Diethylnitrosamine co-treated with the compound] results in increased expression of PTTG1 mRNA (PMID 18164116)
- [Diethylnitrosamine co-treated with the compound] results in decreased expression of QPRT mRNA (PMID 18164116)
- [Diethylnitrosamine co-treated with the compound] results in increased expression of RAP1GAP mRNA (PMID 18164116)
- [Diethylnitrosamine co-treated with the compound] results in increased expression of RASL11B mRNA (PMID 18164116)
- [Diethylnitrosamine co-treated with the compound] results in decreased expression of RB1 mRNA (PMID 18164116)
- [Diethylnitrosamine co-treated with the compound] results in increased expression of RB1 mRNA (PMID 18164116)
- [Diethylnitrosamine co-treated with the compound] results in increased expression of RCAN1 mRNA (PMID 18164116)
- [Diethylnitrosamine co-treated with the compound] results in decreased expression of RCBTB1 mRNA (PMID 18164116)
- [Diethylnitrosamine co-treated with the compound] results in increased expression of REEP6 mRNA (PMID 18164116)
- [Diethylnitrosamine co-treated with the compound] results in increased expression of REG4 mRNA (PMID 18164116)
- [Diethylnitrosamine co-treated with the compound] results in decreased expression of RETNLG mRNA (PMID 18164116)
- [Diethylnitrosamine co-treated with the compound] results in increased expression of RGN mRNA (PMID 18164116)
- [Diethylnitrosamine co-treated with the compound] results in decreased expression of RGS12 mRNA (PMID 18164116)
- [Diethylnitrosamine co-treated with the compound] results in decreased expression of RGS16 mRNA (PMID 18164116)
- [Diethylnitrosamine co-treated with the compound] results in increased expression of RGS4 mRNA (PMID 18164116)
- [Diethylnitrosamine co-treated with the compound] results in increased expression of RHBG mRNA (PMID 18164116)
- [Diethylnitrosamine co-treated with the compound] results in increased expression of RHOX5 mRNA (PMID 18164116)
- [Diethylnitrosamine co-treated with the compound] results in decreased expression of RPS6KA2 mRNA (PMID 18164116)
- [Diethylnitrosamine co-treated with the compound] results in increased expression of RT1-EC2 mRNA (PMID 18164116)
- [Diethylnitrosamine co-treated with the compound] results in increased expression of RTKN mRNA (PMID 18164116)
- [Diethylnitrosamine co-treated with the compound] results in increased expression of RUNX3 mRNA (PMID 18164116)
- [Diethylnitrosamine co-treated with the compound] results in decreased expression of RXRG mRNA (PMID 18164116)
- [Diethylnitrosamine co-treated with the compound] results in increased expression of S100A8 mRNA (PMID 18164116)
- [Diethylnitrosamine co-treated with the compound] results in decreased expression of S1PR1 mRNA (PMID 18164116)
- [Diethylnitrosamine co-treated with the compound] results in decreased expression of SAXO4 mRNA (PMID 18164116)
- [Diethylnitrosamine co-treated with the compound] results in increased expression of SCAMP1 mRNA (PMID 18164116)
- [Diethylnitrosamine co-treated with the compound] results in increased expression of SCHIP1 mRNA (PMID 18164116)
- [Diethylnitrosamine co-treated with the compound] results in increased expression of SCN4B mRNA (PMID 18164116)
- [Diethylnitrosamine co-treated with the compound] results in decreased expression of SCRN1 mRNA (PMID 18164116)
- [Diethylnitrosamine co-treated with the compound] results in increased expression of SCTR mRNA (PMID 18164116)
- [Diethylnitrosamine co-treated with the compound] results in increased expression of SDS mRNA (PMID 18164116)
- [Diethylnitrosamine co-treated with the compound] results in increased expression of SEPTIN4 mRNA (PMID 18164116)
- [Diethylnitrosamine co-treated with the compound] results in decreased expression of SERPINA4 mRNA (PMID 18164116)
- [Diethylnitrosamine co-treated with the compound] results in increased expression of SERPINB1A mRNA (PMID 18164116)
- [Diethylnitrosamine co-treated with the compound] results in increased expression of SERPINE1 mRNA (PMID 18164116, 20045035, 21295105)
- isoquercitrin inhibits the reaction [[Diethylnitrosamine co-treated with the compound] results in increased expression of SERPINE1 mRNA] (PMID 20045035)
- [Diethylnitrosamine co-treated with the compound] results in increased expression of SFRP1 mRNA (PMID 18164116)
- [Diethylnitrosamine co-treated with the compound] results in increased expression of SFXN3 mRNA (PMID 18164116)
- [Diethylnitrosamine co-treated with the compound] results in decreased expression of SGK2 mRNA (PMID 18164116)
- [Diethylnitrosamine co-treated with the compound] results in decreased expression of SLC13A5 mRNA (PMID 18164116)
- [Diethylnitrosamine co-treated with the compound] results in decreased expression of SLC16A1 mRNA (PMID 18164116)
- [Diethylnitrosamine co-treated with the compound] results in increased expression of SLC16A6 mRNA (PMID 18164116)
- [Diethylnitrosamine co-treated with the compound] results in increased expression of SLC17A6 mRNA (PMID 18164116)
- [Diethylnitrosamine co-treated with the compound] results in decreased expression of SLC19A2 mRNA (PMID 18164116)
- [Diethylnitrosamine co-treated with the compound] results in increased expression of SLC19A2 mRNA (PMID 18164116)
- [Diethylnitrosamine co-treated with the compound] results in increased expression of SLC20A1 mRNA (PMID 18164116)
- [Diethylnitrosamine co-treated with the compound] results in increased expression of SLC25A29 mRNA (PMID 18164116)
- [Diethylnitrosamine co-treated with the compound] results in increased expression of SLC2A1 protein (PMID 28903497)
- [Diethylnitrosamine co-treated with the compound] results in decreased expression of SLC34A2 mRNA (PMID 18164116)
- [Diethylnitrosamine co-treated with the compound] results in increased expression of SLC35B2 mRNA (PMID 18164116)
- [Diethylnitrosamine co-treated with the compound] results in increased expression of SLC38A2 mRNA (PMID 18164116)
- [Diethylnitrosamine co-treated with the compound] results in decreased expression of SLC38A4 mRNA (PMID 18164116)
- [Diethylnitrosamine co-treated with the compound] results in increased expression of SLC44A4 mRNA (PMID 18164116)
- [Diethylnitrosamine co-treated with the compound] results in increased expression of SLC66A3 mRNA (PMID 18164116)
- [Diethylnitrosamine co-treated with the compound] results in decreased expression of SLC6A6 mRNA (PMID 18164116)
- [Diethylnitrosamine co-treated with the compound] results in increased expression of SLC7A1 mRNA (PMID 18164116)
- [Diethylnitrosamine co-treated with the compound] results in decreased expression of SLCO1A4 mRNA (PMID 18164116)
- [Diethylnitrosamine co-treated with the compound] results in increased expression of SNRPA mRNA (PMID 18164116)
- [Diethylnitrosamine co-treated with the compound] results in increased expression of SORT1 mRNA (PMID 18164116)
- [Diethylnitrosamine co-treated with the compound] results in increased expression of SPAG5 mRNA (PMID 18164116)
- [Diethylnitrosamine co-treated with the compound] results in decreased expression of SPINK1 mRNA (PMID 18164116)
- [Diethylnitrosamine co-treated with the compound] results in increased expression of SPON1 mRNA (PMID 18164116)
- [Diethylnitrosamine co-treated with the compound] results in increased expression of SQLE mRNA (PMID 18164116)
- [Diethylnitrosamine co-treated with the compound] results in increased expression of SRC mRNA (PMID 18164116)
- [Diethylnitrosamine co-treated with the compound] results in decreased expression of SRD5A1 mRNA (PMID 18164116)
- [Diethylnitrosamine co-treated with the compound] results in increased expression of ST3GAL2 mRNA (PMID 18164116)
- [Diethylnitrosamine co-treated with the compound] results in increased expression of ST6GALNAC2 mRNA (PMID 18164116)
- [Diethylnitrosamine co-treated with the compound] results in decreased expression of ST8SIA1 mRNA (PMID 18164116)
- [Diethylnitrosamine co-treated with the compound] results in decreased expression of STARD6 mRNA (PMID 18164116)
- [Diethylnitrosamine co-treated with the compound] results in decreased expression of STAT5A mRNA (PMID 18164116)
- [Diethylnitrosamine co-treated with the compound] results in increased expression of STMN1 mRNA (PMID 18164116)
- [Diethylnitrosamine co-treated with the compound] results in decreased expression of SUCLG1 mRNA (PMID 18164116)
- [Diethylnitrosamine co-treated with the compound] results in decreased expression of SULT1C2 mRNA (PMID 18164116)
- [Diethylnitrosamine co-treated with the compound] results in decreased expression of SULT2A1 mRNA (PMID 18164116)
- [Diethylnitrosamine co-treated with the compound] results in decreased expression of SULT2A6 mRNA (PMID 18164116)
- [Diethylnitrosamine co-treated with the compound] results in decreased expression of SYBL1 mRNA (PMID 18164116)
- [Diethylnitrosamine co-treated with the compound] results in decreased expression of SYNRG mRNA (PMID 18164116)
- [Diethylnitrosamine co-treated with the compound] results in increased expression of TAGLN mRNA (PMID 18164116)
- [Diethylnitrosamine co-treated with the compound] results in increased expression of TCF19 mRNA (PMID 18164116)
- [Diethylnitrosamine co-treated with the compound] results in increased expression of TEF mRNA (PMID 18164116)
- [Diethylnitrosamine co-treated with the compound] results in decreased expression of TENM2 mRNA (PMID 18164116)
- [Diethylnitrosamine co-treated with the compound] results in increased expression of TFF1 mRNA (PMID 18164116)
- alpha-naphthoflavone promotes the reaction [the compound results in decreased expression of TGFB1 mRNA] (PMID 22975028)
- [Diethylnitrosamine co-treated with the compound] results in increased expression of TGFBR3 mRNA (PMID 18164116)
- [Diethylnitrosamine co-treated with the compound] results in increased expression of THBS1 mRNA (PMID 18164116)
- [Diethylnitrosamine co-treated with the compound] results in increased expression of THRSP mRNA (PMID 18164116)
- [Diethylnitrosamine co-treated with the compound] results in increased expression of THY1 mRNA (PMID 18164116)
- [Diethylnitrosamine co-treated with the compound] results in increased expression of TIMP1 mRNA (PMID 18164116, 20045035)
- [Diethylnitrosamine co-treated with the compound] results in decreased expression of TLR2 mRNA (PMID 18164116)
- [Diethylnitrosamine co-treated with the compound] results in increased expression of TMED3 mRNA (PMID 18164116)
- [Diethylnitrosamine co-treated with the compound] results in increased expression of TMEM147 mRNA (PMID 18164116)
- [Diethylnitrosamine co-treated with the compound] results in increased expression of TMEM184C mRNA (PMID 18164116)
- [Diethylnitrosamine co-treated with the compound] results in decreased expression of TMEM70 protein (PMID 27914986, 28903497)
- [Diethylnitrosamine co-treated with the compound] results in increased expression of TMSB15B2 mRNA (PMID 18164116)
- [Diethylnitrosamine co-treated with the compound] results in increased expression of TNC mRNA (PMID 18164116)
- [Diethylnitrosamine co-treated with the compound] results in increased expression of TNF mRNA (PMID 21295105)
- isoquercitrin inhibits the reaction [[Diethylnitrosamine co-treated with the compound] results in increased expression of TNF mRNA] (PMID 21295105)
- [Diethylnitrosamine co-treated with the compound] results in increased expression of TNFRSF12A mRNA (PMID 18164116)
- [Diethylnitrosamine co-treated with the compound] results in increased expression of TNFRSF1A protein (PMID 21295105)
- isoquercitrin inhibits the reaction [[Diethylnitrosamine co-treated with the compound] results in increased expression of TNFRSF1A protein] (PMID 21295105)
- [Diethylnitrosamine co-treated with the compound] results in increased expression of TNNC1 mRNA (PMID 18164116)
- [Diethylnitrosamine co-treated with the compound] results in decreased expression of TNS4 mRNA (PMID 18164116)
- [Diethylnitrosamine co-treated with the compound] results in increased expression of TOP2A mRNA (PMID 18164116)
- [Diethylnitrosamine co-treated with the compound] results in decreased expression of TOR3A mRNA (PMID 18164116)
- [Diethylnitrosamine co-treated with the compound] results in increased expression of TRADD protein (PMID 21295105)
- isoquercitrin inhibits the reaction [[Diethylnitrosamine co-treated with the compound] results in increased expression of TRADD protein] (PMID 21295105)
- [Diethylnitrosamine co-treated with the compound] results in increased expression of TRPV5 mRNA (PMID 18164116)
- [Diethylnitrosamine co-treated with the compound] results in increased expression of TSKU mRNA (PMID 18164116)
- [Diethylnitrosamine co-treated with the compound] results in increased expression of TSX mRNA (PMID 18164116)
- [Diethylnitrosamine co-treated with the compound] results in increased expression of TUBB6 mRNA (PMID 18164116)
- [Diethylnitrosamine co-treated with the compound] results in increased expression of TYMS mRNA (PMID 18164116)
- [Diethylnitrosamine co-treated with the compound] results in increased expression of TYRO3 mRNA (PMID 18164116)
- [Diethylnitrosamine co-treated with the compound] results in decreased expression of UBAC1 mRNA (PMID 18164116)
- [Diethylnitrosamine co-treated with the compound] results in increased expression of UBAP1 mRNA (PMID 18164116)
- [Diethylnitrosamine co-treated with the compound] results in increased expression of UBD mRNA (PMID 18164116)
- [Diethylnitrosamine co-treated with the compound] results in decreased expression of UBE2E2 protein (PMID 27914986)
- [Diethylnitrosamine co-treated with the compound] results in increased expression of UGT1A6 mRNA (PMID 18164116)
- [Diethylnitrosamine co-treated with the compound] results in increased expression of UTRN mRNA (PMID 18164116)
- [Diethylnitrosamine co-treated with the compound] results in increased expression of VEPH1 mRNA (PMID 18164116)
- [Diethylnitrosamine co-treated with the compound] results in increased expression of VIM mRNA (PMID 18164116)
- [Diethylnitrosamine co-treated with the compound] results in increased expression of VNN1 mRNA (PMID 18164116)
- [Diethylnitrosamine co-treated with the compound] results in increased expression of VWF mRNA (PMID 18164116)
- [Diethylnitrosamine co-treated with the compound] results in increased expression of WNK4 mRNA (PMID 18164116)
- [Diethylnitrosamine co-treated with the compound] results in increased expression of WNT2B mRNA (PMID 18164116)
- [Diethylnitrosamine co-treated with the compound] results in decreased expression of WSB1 mRNA (PMID 18164116)
- [Diethylnitrosamine co-treated with the compound] results in increased expression of XBP1 mRNA (PMID 18164116)
- [Diethylnitrosamine co-treated with the compound] results in decreased expression of XPNPEP2 mRNA (PMID 18164116)
- [Diethylnitrosamine co-treated with the compound] results in increased expression of ZBTB16 mRNA (PMID 18164116)
- [Diethylnitrosamine co-treated with the compound] results in increased expression of ZC3HAV1 mRNA (PMID 18164116)
- [Diethylnitrosamine co-treated with the compound] results in increased expression of ZDHHC2 mRNA (PMID 18164116)
- [Diethylnitrosamine co-treated with the compound] results in increased expression of ZNF354A mRNA (PMID 18164116)

Effects on cell and tissue processes:
- 3,4,3',4'-tetrachlorobiphenyl affects the reaction [the compound affects cell population proliferation], in Brain, Astrocytes, Cells, Cultured (PMID 25370011)
- 3,4,3',4'-tetrachlorobiphenyl affects the reaction [the compound affects cell population proliferation], in Cerebellum, Astrocytes, Cells, Cultured (PMID 25370011)
- the compound affects cell population proliferation, in Brain, Astrocytes, Cells, Cultured (PMID 25370011)
- the compound inhibits the reaction [2-amino-1-methyl-6-phenylimidazo(4,5-b)pyridine results in increased DNA modification], in Colon (PMID 10647909)
- the compound results in increased glutathione transferase activity, in Liver (PMID 9794803)
- [the compound results in increased glutathione transferase activity] which results in increased abundance of 1-chloro-2,4-dinitrobenzene-glutathione conjugate, in Liver (PMID 9794803)
- [the compound results in increased glutathione transferase activity] which results in increased metabolism of Ethylene Dibromide, in Liver (PMID 9794803)
- [the compound results in increased glutathione transferase activity] which results in increased metabolism of Methylene Chloride, in Liver (PMID 9794803)
- the compound inhibits the reaction [2-amino-1-methyl-6-phenylimidazo(4,5-b)pyridine results in increased lipid oxidation], in Plasma (PMID 10647909)
- the compound inhibits the reaction [[2-amino-1-methyl-6-phenylimidazo(4,5-b)pyridine results in increased lipid oxidation] which results in increased abundance of Malondialdehyde], in Plasma (PMID 10647909)
- the compound results in increased oxidative demethylation, in Liver (PMID 22610983)
- [the compound results in increased oxidative demethylation] which results in decreased methylation of 7-methoxyresorufin, in Liver (PMID 22610983)
- the compound promotes the reaction [Flutamide results in increased positive regulation of cell death], in Hepatocytes, Cells, Cultured (PMID 8014883)
- the compound results in increased positive regulation of cell size, in Muscle, Striated, Cell Line (PMID 19969063)
- Resveratrol inhibits the reaction [the compound results in increased positive regulation of cell size], in Muscle, Striated, Cell Line (PMID 19969063)
- the compound results in increased protein glucuronidation, in Hepatocytes, Cells, Cultured (PMID 36549901)
- [the compound results in increased protein glucuronidation] which results in increased glucuronidation of Thyroxine, in Hepatocytes, Cells, Cultured (PMID 36549901)
- the compound promotes the reaction [Flutamide results in increased protein modification process], in Liver, Microsomes (PMID 8386241)
- 3,4,3',4'-tetrachlorobiphenyl affects the reaction [the compound results in increased reactive oxygen species metabolic process], in Brain, Astrocytes, Cells, Cultured (PMID 25370011)
- 3,4,3',4'-tetrachlorobiphenyl affects the reaction [the compound results in increased reactive oxygen species metabolic process], in Cerebellum, Astrocytes, Cells, Cultured (PMID 25370011)
- the compound affects reactive oxygen species metabolic process, in Cerebellum, Astrocytes, Cells, Cultured (PMID 25370011)
- the compound inhibits the reaction [Copper analog results in increased reactive oxygen species metabolic process], in Liver, Cell Line, Tumor (PMID 25617484)
- the compound results in increased reactive oxygen species metabolic process, in Brain, Astrocytes, Cells, Cultured (PMID 25370011)
- the compound results in increased reactive oxygen species metabolic process, in Cerebellum, Astrocytes, Cells, Cultured (PMID 25370011)
- the compound results in increased xenobiotic catabolic process, in Liver, Microsomes (PMID 9817083, 9929512)
- [the compound results in increased xenobiotic catabolic process] which results in increased metabolism of 7-methoxyresorufin, in Liver, Microsomes (PMID 9929512)
- [the compound results in increased xenobiotic catabolic process] which results in increased metabolism of benzyloxyresorufin, in Liver, Microsomes (PMID 9929512)
- [the compound results in increased xenobiotic catabolic process] which results in increased metabolism of nonylphenol, in Liver, Microsomes (PMID 9817083)
- [the compound results in increased xenobiotic catabolic process] which results in increased metabolism of phenoxazinone analog, in Liver, Microsomes (PMID 9929512)

Compound: beta-Naphthoflavone (MeSH D019324)
